Pathway figure: ERK and PI3K signaling networks are shown, with illustrations of feedback loops and cross talk
Paper: It takes two to tango: dual inhibition of PI3K & MAPK in rhabdomyosarcoma. Arman Jahangiri, et al. Clin Cancer Res. ;19(21):10.1158/1078-0432.CCR-13-2177. PMC3828201, F1
Possible Homo sapiens genes, matched automatically to the figure's text: IRS1, FOXO3, PDK1, SGK3, EIF4E

Caption: The ERK and PI3K signaling networks are shown, with illustrations of feedback loops and cross talk. The two pathways demonstrated above (PI3K-AKT & RAS/MERK/ERK pathways) mediate cell survival, growth, proliferation, and invasion in RMS. Targeted therapeutics that inhibit one pathway typically lead to feedback activation of the second pathway, which serves as the mechanisms for unresponsiveness to treatment and/or the development of resistance. AZD8055, an inhibitor of mTOR kinase, blocks both mTORC1 and mTORC2. To simplify, only mTORC1 is shown.
